Reactions and enzymes of one metabolic pathway
- 3-dehydrosphinganine reductase (EC 1.1.1.102) [Homo sapiens KDSR; Mus musculus Kdsr; Saccharomyces cerevisiae S288C TSC10; Arabidopsis thaliana TSC10A, TSC10B]: sphinganine + NADP+ = 3-dehydrosphinganine + NADPH + H+
   note: natural substrates
   ids: KEGG R02978; MetaCyc 3-DEHYDROSPHINGANINE-REDUCTASE-RXN,RXN-20505; BRENDA BR29168
- sphingosine kinase (EC 2.7.1.91) [Homo sapiens SPHK1, SPHK2; Mus musculus Sphk1, Sphk2; Saccharomyces cerevisiae S288C LCB4, LCB5; Arabidopsis thaliana SPHK1, SPHK2]: ATP + sphinganine = ADP + sphinganine 1-phosphate
   note: natural substrates
   ids: KEGG R02976; MetaCyc SPHINGANINE-KINASE-RXN; SABIO-RK 2830; BRENDA BS370403
- sphingosine N-acyltransferase (EC 2.3.1.24) [Homo sapiens CERS1, CERS2, CERS3, CERS4, CERS5, CERS6; Mus musculus Cers1, Cers2, Cers3, Cers4, Cers5, Cers6]; sphingoid base N-palmitoyltransferase (EC 2.3.1.291) [Homo sapiens CERS5, CERS6; Mus musculus Cers5, Cers6; Arabidopsis thaliana LOH2]; very-long-chain ceramide synthase (EC 2.3.1.297) [Homo sapiens CERS2, CERS3; Mus musculus Cers2, Cers3; Saccharomyces cerevisiae S288C LAC1, LAG1]; ultra-long-chain ceramide synthase (EC 2.3.1.298) [Homo sapiens CERS3; Mus musculus Cers3]; sphingoid base N-stearoyltransferase (EC 2.3.1.299) [Homo sapiens CERS1; Mus musculus Cers1]: acyl-CoA + sphinganine = N-acylsphinganine + CoA
   note: natural substrates, generic
   ids: KEGG R06517; MetaCyc RXN-7792; BRENDA BS320738,BS449519
- sphingolipid C4-monooxygenase (EC 1.14.18.5) [Homo sapiens DEGS2; Mus musculus Degs2; Arabidopsis thaliana SBH1, SBH2]: Sphinganine + 2 Ferrocytochrome b5 + Oxygen + 2 H+ <=> Phytosphingosine + 2 Ferricytochrome b5 + H2O
   note: natural substrates, protein
   ids: KEGG R06525; MetaCyc RXN3O-1380
- serine C-palmitoyltransferase (EC 2.3.1.50) [Homo sapiens SPTLC1, SPTLC2, SPTLC3; Mus musculus Sptlc1, Sptlc2, Sptlc3; Saccharomyces cerevisiae S288C LCB2, LCB1; Arabidopsis thaliana LCB2a, LCB2b, LCB1]: palmitoyl-CoA + L-serine = CoA + 3-dehydro-D-sphinganine + CO2
   note: natural substrates
   ids: KEGG R01281; MetaCyc SERINE-C-PALMITOYLTRANSFERASE-RXN; SABIO-RK 1497; BRENDA BR44052
- dihydroceramide fatty acyl 2-hydroxylase (EC 1.14.18.7) [Saccharomyces cerevisiae S288C SCS7; Arabidopsis thaliana FAH1, FAH2]: a dihydroceramide + 2 ferrocytochrome b5 + O2 + 2 H+ = a (2'R)-2'-hydroxydihydroceramide + 2 ferricytochrome b5 + H2O
   note: natural substrates, generic, protein
   ids: MetaCyc RXN-7796; BRENDA BR51359
- sphingolipid 4-desaturase (EC 1.14.19.17) [Homo sapiens DEGS1, DEGS2; Mus musculus Degs1, Degs2; Arabidopsis thaliana At4g04930]: beta-D-glucosyl-N-acylsphinganine + dioxygen + ferrocytochrome b5 + H+ = beta-D-glucosyl-N-acylsphingosine + ferricytochrome b5 + H2O
   note: natural substrates, generic, protein
   ids: MetaCyc RXN-11341
- sphingolipid C4-monooxygenase (EC 1.14.18.5) [Homo sapiens DEGS2; Mus musculus Degs2; Arabidopsis thaliana SBH1, SBH2]: dihydroceramide + dioxygen + ferrocytochrome b5 + H+ = (C18)-phytoceramide + H2O + ferricytochrome b5
   note: natural substrates, generic, protein
   ids: MetaCyc RXN-14250
- sphingolipid 8-(E/Z)-desaturase (EC 1.14.19.29) [Arabidopsis thaliana SLD1, SLD2]: (C18)-phytoceramide + dioxygen + ferrocytochrome b5 + H+ = (8E)-4-hydroxysphing-8-enine ceramide + ferricytochrome b5 + H2O
   note: natural substrates, generic, protein
   ids: MetaCyc RXN-7798
- ceramide glucosyltransferase (EC 2.4.1.80) [Homo sapiens UGCG; Mus musculus Ugcg]: UDP-glucose + N-acylsphinganine = UDP + D-glucosyl-N-acylsphingosine
   note: natural substrates, generic
   ids: MetaCyc RXN-7793; BRENDA BS322984
-  (EC 2.7.1): 1-phosphatidyl-1D-myo-inositol + dihydroceramide = inositol phosphodihydroceramide + 1,2-diacyl-sn-glycerol
   note: natural substrates, generic
   ids: MetaCyc RXN-7795
- ceramide kinase (EC 2.7.1.138) [Homo sapiens AGK, CERK; Mus musculus Agk, Cerk; Arabidopsis thaliana CERK]: dihydroceramide + ATP = dihydroceramide 1-phosphate + ADP + H+
   note: natural substrates, generic
   ids: MetaCyc RXN-7799
-  (EC 2.4.1): dihydroceramide + sterol 3-glucoside = beta-D-glucosyl-N-acylsphinganine + sterol
   note: natural substrates, generic
   ids: MetaCyc RXN-7801
Gene names in square brackets are Swiss-Prot proteins with that EC number.

Pathway: sphingolipid biosynthesis (plants) (MetaCyc pathway; reactions matched in BKMS-react)